13-KODE (cpd10462) in ModelSEED biochemistry

formula C18H29O3, charge -1, mass 293.0; SMILES CCCCCC(=O)/C=C/C=C\CCCCCCCC(=O)[O-]; InChIKey JHXAZBBVQSRKJR-BSZOFBHHSA-M

Synonyms: (9Z,11E)-13-Oxooctadeca-9,11-dienoic acid; (9Z,11E)-13-oxooctadeca-9,11-dienoate; (9Z,11E)-13-oxooctadecadienoate; (Z,E)-13-oxooctadeca-9,11-dienoate; 13-OxoODE; 13-keto-9,11-ODE; 13-ketoODE; 13-oxo-(9Z,11E)-octadecadienoate

KEGG C14765; MetaCyc CPD-24626; ChEBI 90781; BiGG 13oocdcy1829Z11Ea

Formed in:
- NAD + 13(S)-HODE <=> NADH + H+ + 13-KODE (rxn04864)
- 13(S)-HPODE => H2O + 13-KODE (rxn52681)
- 13(S)-HODE + Acceptor <=> 13-KODE + Donor-H2 (rxn59037)